Reaction class: C1x-C1y:*-N1x:C1x+C2y-C1x+C5a; C2y-C5a:N2x+*-*+O5a:C1x+C5a-C1y+C5a; N2x-N1x:C2y+*-*+C1y:C8y-C8y
KEGG reaction class RC01043 (atom-type changes at the reaction centre, the different atoms and the matched atoms)

Substrate-product pairs
  Pyrimidodiazepine / 6-Pyruvoyltetrahydropterin

Reactions
  Pyrimidodiazepine + Glutathione disulfide + H2O <=> 6-Pyruvoyltetrahydropterin + 2 Glutathione (R03984)
